# FMN regulon

Organism: Acinetobacter baumannii AB0057
Source: RegPrecise 3
Regulator type: RNA regulatory element
Size: 1 genes in 1 operons
Method: comparative genomics reconstruction; positions are relative to the first gene's start codon

Regulated operons:
- ribB. Element: CCATCGCTTCAGGGC... at -242 (score 118.5). Genes: ribB (AB57_0876): 3,4 dihydroxy-2-butanone-4-phosphate synthase.

Biological process: Riboflavin biosynthesis
Effector: Flavin mononucleotide
Regulator family: RF00050
Regulog: FMN - Moraxellaceae
